Organism: Escherichia coli (strain K12)

Sub-pathway: dimethylallyl diphosphate from (2E)-4-hydroxy-3-methylbutenyl diphosphate
Step 1 of 1: 4-hydroxy-3-methylbut-2-enyl diphosphate reductase, gene ispH (b0029), UniProt P62623, EC 1.17.7.4
  isopentenyl diphosphate + 2 oxidized [2Fe-2S]-[ferredoxin] + H2O = (2E)-4-hydroxy-3-methylbut-2-enyl diphosphate + 2 reduced [2Fe-2S]-[ferredoxin] + 2 H(+) [RHEA:24488] PMID:12198182, PMID:12571359, PMID:12706830
  dimethylallyl diphosphate + 2 oxidized [2Fe-2S]-[ferredoxin] + H2O = (2E)-4-hydroxy-3-methylbut-2-enyl diphosphate + 2 reduced [2Fe-2S]-[ferredoxin] + 2 H(+) [RHEA:24825] PMID:12198182, PMID:12571359, PMID:12706830
  Cofactors: [4Fe-4S] cluster
  Regulation: Addition of Ca(2+), Mg(2+), Mn(2+), Ni(2+), Co(2+) or Fe(2+) decreases the catalytic activity (PubMed:15469281). Addition of Zn(2+) results in complete loss of activity (PubMed:15469281). Is potently inhibited by substrate analogs in which the hydroxy group in HMBPP is replaced by an amino or thiol group (PubMed:22012762).
  Function: Catalyzes the conversion of 1-hydroxy-2-methyl-2-(E)-butenyl 4-diphosphate (HMBPP) into a mixture of isopentenyl diphosphate (IPP) and dimethylallyl diphosphate (DMAPP). Acts in the terminal step of the DOXP/MEP pathway for isoprenoid precursor biosynthesis (PubMed:11418107, PubMed:11818558, PubMed:12706830, PubMed:19569147, PubMed:22137895). In vitro, can also hydrate acetylenes to aldehydes and ketones via anti-Markovnikov/Markovnikov addition (PubMed:22948824).
  Evidence for the pathway: experimental (PMID:11818558, PMID:11418107)

Sub-pathway: dimethylallyl diphosphate from isopentenyl diphosphate
Step 1 of 1: Isopentenyl-diphosphate Delta-isomerase, gene idi (b2889), UniProt Q46822, EC 5.3.3.2
  isopentenyl diphosphate => dimethylallyl diphosphate [RHEA:23284] PMID:10419945
  Cofactors: Mg(2+), Mn(2+)
  Location: Cytoplasm
  Evidence for the pathway: curator inference (PMID:10419945)

Pathway: dimethylallyl diphosphate biosynthesis (isoprenoid biosynthesis) in Escherichia coli (strain K12).
